Organism: Homo sapiens

Regulation collected from pathway and interaction resources:
AR (Androgen receptor) regulates transcription of [this gene product] [HTRIdb; PMID 20610535]
Binding partners, no direction known: [this gene product] [BioGRID, HPRD; PMID 11327867]

Intercellular roles and location: intracellular

Target: OXCT2
Identifier: Q9BYC2
Protein name: Succinyl-CoA:3-ketoacid coenzyme A transferase 2, mitochondrial